Equation: phytanoyl-CoA + 2-oxoglutarate + O2 = 2-hydroxyphytanoyl-CoA + succinate + CO2
Participants:
- phytanoyl-CoA [phytanoyl-CoA(4−)]: CHEBI:57391; formula C41H70N7O17P3S, charge -4; SMILES CC(C)CCCC(C)CCCC(C)CCCC(C)CC(=O)SCCNC(=O)CCNC(=O)[C@H](O)C(C)(C)COP(=O)([O-])OP(=O)([O-])OC[C@H]1O[C@@H](n2cnc3c(N)ncnc32)[C@H](O)[C@@H]1OP(=O)([O-])[O-]
- 2-oxoglutarate [2-oxoglutarate(2−)]: CHEBI:16810; formula C5H4O5, charge -2; SMILES O=C([O-])CCC(=O)C(=O)[O-]
- O2 [dioxygen]: CHEBI:15379; formula O2, charge 0; SMILES O=O
- 2-hydroxyphytanoyl-CoA [2-hydroxyphytanoyl-CoA(4−)]: CHEBI:57334; formula C41H70N7O18P3S, charge -4; SMILES CC(C)CCCC(C)CCCC(C)CCCC(C)C(O)C(=O)SCCNC(=O)CCNC(=O)[C@H](O)C(C)(C)COP(=O)([O-])OP(=O)([O-])OC[C@H]1O[C@@H](n2cnc3c(N)ncnc32)[C@H](O)[C@@H]1OP(=O)([O-])[O-]
- succinate [succinate(2−)]: CHEBI:30031; formula C4H4O4, charge -2; SMILES O=C([O-])CCC(=O)[O-]
- CO2 [carbon dioxide]: CHEBI:16526; formula CO2, charge 0; SMILES O=C=O
Reaction SMILES (left to right): CC(C)CCCC(C)CCCC(C)CCCC(C)CC(=O)SCCNC(=O)CCNC(=O)[C@H](O)C(C)(C)COP(=O)([O-])OP(=O)([O-])OC[C@H]1O[C@@H](N2C=NC3=C2N=CN=C3N)[C@H](O)[C@@H]1OP(=O)([O-])[O-].O=C([O-])CCC(=O)C(=O)[O-].O=O>>CC(C)CCCC(C)CCCC(C)CCCC(C)C(O)C(=O)SCCNC(=O)CCNC(=O)[C@H](O)C(C)(C)COP(=O)([O-])OP(=O)([O-])OC[C@H]1O[C@@H](N2C=NC3=C2N=CN=C3N)[C@H](O)[C@@H]1OP(=O)([O-])[O-].O=C([O-])CCC(=O)[O-].O=C=O
Status: approved, chemically balanced.
Specific form of: a 3-methyl fatty acyl-CoA + 2-oxoglutarate + O2 = a 2-hydroxy-3-methyl fatty acyl-CoA + succinate + CO2 (RHEA:43996)

Enzymes curated in Swiss-Prot (9 proteins, 8 organisms):
- Arabidopsis thaliana (Mouse-ear cress): PAHX (Q9ZVF6; physiological direction left-to-right; experimental; PMID:21788362)
- Homo sapiens (Human): PHYH (O14832; physiological direction left-to-right; experimental; PMID:10767344, PMID:12031666, PMID:9326939)
- Rattus norvegicus (Rat): Phyh (P57093; physiological direction left-to-right; experimental; PMID:10588950)
- Bos taurus (Bovine): PHYH (O18778; physiological direction left-to-right; by similarity)
- Caenorhabditis elegans: ZK550.6 (O62515)
- Dictyostelium discoideum (Social amoeba): DDB_G0349042 (P0DPA0; by similarity)
- Mus musculus (Mouse): Phyh (O35386; physiological direction left-to-right; by similarity)
- Oryza sativa subsp. japonica (Rice): Os03g0708100 (Q10E49); Os05g0473900 (Q65WW7)

Literature: PMID:7556205, PMID:9326939, PMID:12031666, PMID:16186124

Enzyme classification: EC 1.14.11.18, phytanoyl-CoA dioxygenase
Gene Ontology function: GO:0048244 phytanoyl-CoA dioxygenase activity
Cross-references: MetaCyc 1.14.11.18-RXN; Reactome R-HSA-389639.4; KEGG R05722
Rhea entry RHEA:16065.
